Caption: a | Transcription factors, including nuclear factor-κB (NF-κB) inhibitor α (IκBα), are regulated through post-translation modifications. Phosphorylation of IκBα by the IκB kinase (IKK) outside a phosphorylation-dependent small ubiquitin-related modifier (SUMO) motif (PDSM) inhibits its SUMO modification by ubiquitin-like conjugating enzyme 9 (UBC9) and promotes modification by ubiquitin, targeting IκBα for degradation and releasing the transcription factor NF-κB to turn on target gene transcription. SUMO modification of IκBα in the absence of phosphorylation inhibits transcription by blocking IκBα turnover and release of NF-κB. b | Phosphorylation of the transcription factor myocyte-specific enhancer factor 2A (MEF2A) by cyclin-dependent kinase 5 (CDK5) within a PDSM enhances its modification by SUMO, inhibiting transcription and resulting in synapse maturation. Calcium signaling results in dephosphorylation by the calcium-dependent phosphatase calcineurin and acetylation of MEF2A by the histone acetyl transferases CREB-binding protein (CBP) and p300, converting it from a transcriptional repressor to a transcriptional activator and causing synapse disassembly.
Paper: The SUMO pathway: emerging mechanisms that shape specificity, conjugation and recognition. Jaclyn R. Gareau, et al. Nat Rev Mol Cell Biol. ;11(12):861-871. PMC3079294, F4
Pathway figure: SUMO pathway: emerging mechanisms that shape specificity, conjugation and recognition
